MIBiG BGC0000486: butyrivibriocin AR10

Organism: Butyrivibrio fibrisolvens (NCBI taxon 831)
Biosynthetic class: ribosomal, unmodified
Locus: AF076529.2, positions 1470-5898
Annotation: completeness unknown, quality questionable.

Compounds
- butyrivibriocin AR10

Genes, in cluster order
- bviB (AAC69557.2): ATP binding protein BviB. predicted role: transport
- bviC (AAC69558.2): BviB
- bviD (AAC69559.1): BviC
- bviA (AAC69560.1): butyrivibriocin AR10. predicted role: biosynthetic; domains BacteriocIIc_cy
- bviE (AAC69561.2): BviE

References: PMID 15162201